BCR signaling pathway
Gene set analysis exploiting the topology of a pathway. Maria Sofia Massa, et al. BMC Syst Biol. 2010;4:121-121. PMC2945950, F1

BCR signaling pathway. B cell receptor signaling pathway in human taken from KEGG [].

Possible Homo sapiens genes, matched automatically to the figure's text: CD22, SYK, BCR, LYN, BLNK, BTK, GRB2, BOLL, DAO, BCL10, CD19
